ETNK1 (Ethanolamine kinase 1, Q9HBU6, 1), Homo sapiens

Lipid metabolism enzyme curated in SwissLipids (SLP:000001769). Curated reactions: 1.

1. ATP + ethanolamine => ADP + phosphoethanolamine + H+ (RHEA:13070)